Network: KSHV KIE1/2 to TLR3-IRF7 signaling pathway
KEGG network element N00163, Homo sapiens
Type: Pathogen

Definition:
(KIE1,KIE2) -| IRF7

Steps:
1) (KIE1,KIE2) inhibits IRF7.

Perturbants:
  K21650 (KIE1)  KIE1; KSHV transcription activator ORF50
  K21859 (KIE2)  KIE2; KSHV transcription activator ORF45

Genes:
  IRF7; interferon regulatory factor 7 (GeneID 3665)

Network maps:
  TLR signaling (nt06517)
  Kaposi sarcoma-associated herpesvirus (KSHV) (nt06164)

Pathways:
  Kaposi sarcoma-associated herpesvirus infection (hsa05167)

Diseases:
  Kaposi sarcoma (H00041)

References:
  Lee HR et al. Modulation of Immune System by Kaposi's Sarcoma-Associated Herpesvirus: Lessons from Viral Evasion Strategies. Front Microbiol 3:44 (2012) doi:10.3389/fmicb.2012.00044
  Liang C et al. Immune evasion in Kaposi's sarcoma-associated herpes virus associated oncogenesis. Semin Cancer Biol 18:423-36 (2008) doi:10.1016/j.semcancer.2008.09.003
